triphenylethylene
Gallus gallus, Comparative Toxicogenomics Database, MeSH C037749

Interactions in context:
- triphenylethylene binds to and results in increased activity of ESR1 protein (PMID 33049310)
